FAD biosynthesis in Methanocaldococcus jannaschii (strain ATCC 43067 / DSM 2661 / JAL-1 / JCM 10045 / NBRC 100440) (Methanococcus jannaschii)

Class: Cofactor biosynthesis

Sub-pathway: FAD from FMN
Step 1 of 1: FAD synthase, gene ribL (MJ1179), UniProt Q58579, EC 2.7.7.2
  FMN + ATP + H(+) = FAD + diphosphate [RHEA:17237] PMID:20822113
  Cofactors: Co(2+)
  Regulation: Is inhibited by the product PPi.
  Function: Catalyzes the transfer of the AMP portion of ATP to flavin mononucleotide (FMN) to produce flavin adenine dinucleotide (FAD) coenzyme. To a lesser extent, is also able to utilize other nucleotides such as CTP and GTP as substrates, producing the modified coenzymes, flavin cytosine dinucleotide (FCD) and flavin guanine dinucleotide (FGD), respectively. Does not catalyze the reverse reaction to produce FMN and ATP from FAD and PPi. Does not function as a glycerol-3-phosphate cytidylyltransferase, as previously annotated in the complete genome.
  Evidence for the pathway: experimental (PMID:20822113)
